MNXR183272: reaction in the MetaNetX namespace

Reaction: GDP (MNXM1103285) + (Gal)1(GlcNAc)2(LFuc)2(Man)3(Asn)1 (MNXM173998) = GDP-L-fucose (MNXM1106004) + (Gal)1(GlcNAc)2(LFuc)1(Man)3(Asn)1 (MNXM173997)
Not balanced or not checked.
Compounds:
- GDP (MNXM1103285; chebi:58189), C10H12N5O11P2, charge -3, SMILES NC1=NC2=C(N=CN2[C@@H]2O[C@H](COP(=O)([O-])OP(=O)([O-])[O-])[C@@H](O)[C@H]2O)C(=O)N1
- (Gal)1(GlcNAc)2(LFuc)2(Man)3(Asn)1 (MNXM173998; seedM:cpd21744)
- GDP-L-fucose (MNXM1106004; seedM:cpd00272), C16H23N5O15P2, charge -2, SMILES C[C@@H]1O[C@@H](OP(=O)([O-])OP(=O)([O-])OC[C@H]2O[C@@H](N3C=NC4=C3N=C(N)NC4=O)[C@H](O)[C@@H]2O)[C@@H](O)[C@H](O)[C@@H]1O
- (Gal)1(GlcNAc)2(LFuc)1(Man)3(Asn)1 (MNXM173997; seedM:cpd21743)

The same reaction in each source database:
- ModelSEED rxn39953: GDP-L-fucose + (Gal)1(GlcNAc)2(LFuc)1(Man)3(Asn)1 = GDP + (Gal)1(GlcNAc)2(LFuc)2(Man)3(Asn)1
